Gene set: GLUTAMINE_BIOSYNTHESIS_III
Species: Arabidopsis thaliana
Database: PlantGSEA
Description: glutamine biosynthesis III
Collection: other

Genes (27):
- ACO1 (aconitase 1)
- ACO2
- ACO3 (aconitase 3)
- AT5G14590 (Isocitrate/isopropylmalate dehydrogenase family protein)
- ATCS (Citrate synthase family protein)
- cICDH (cytosolic NADP+-dependent isocitrate dehydrogenase)
- CSY1 (citrate synthase 1)
- CSY2 (citrate synthase 2)
- CSY3 (citrate synthase 3)
- CSY5 (citrate synthase 5)
- GLN1.3 (glutamine synthetase 1.3)
- GLN1;4 (glutamine synthetase 1;4)
- GLN1;5 (glutamine synthetase 1;5)
- GLU1 (glutamate synthase 1)
- GS2 (glutamine synthetase 2)
- GSR 1 (uncharacterized protein)
- GSR2 (uncharacterized protein)
- ICDH (isocitrate dehydrogenase)
- IDH-III (isocitrate dehydrogenase III)
- IDH-V (isocitrate dehydrogenase V)
- IDH-VI (isocitrate dehydrogenase VI)
- IDH1 (isocitrate dehydrogenase 1)
- IDH2 (isocitrate dehydrogenase subunit 2)
- PPC1 (phosphoenolpyruvate carboxylase 1)
- PPC2 (phosphoenolpyruvate carboxylase 2)
- PPC3 (phosphoenolpyruvate carboxylase 3)
- PPDK (pyruvate orthophosphate dikinase)
